Members of one enzyme class:

- Transferred entry: 2.1.4.1 (glycine amidinotransferase)

These make up enzyme class EC 2.6.2.-: Transferases > Transferring nitrogenous groups > Amidinotransferases.
